DBT (Homo sapiens): relations recorded in HumanCyc
The pairs below are inferred automatically from reactions and complexes. Any citations are for those, not for the pair itself.

DBT catalyses a step that follows the step catalysed by AANAT [PMID 2365818, 3718468, 9621512, 10722724, 13084583]; ABHD5 [PMID 2365818, 3718468, 9621512]; ACAA1 [PMID 2365818, 3718468, 9621512]; ACOT1 [PMID 2365818, 3718468, 9621512, 16940157]; ACOT12 [PMID 2365818, 3718468, 9621512]; ACOT2 [PMID 1429740, 2188967, 2365818, 2914958, 3718468, 7918575 and 19 more]; ACOT4 [PMID 2365818, 3718468, 9621512, 16940157]; ACOT7 [PMID 1429740, 2365818, 2914958, 3718468, 9153233, 9621512 and 9 more]; ACOT8 [PMID 2365818, 3718468, 9621512]; ACOT9 [PMID 2188967, 2365818, 3718468, 7918575, 9621512, 10745006 and 8 more]; AGPAT1 [PMID 838734, 2365818, 3718468, 9621512]; AGPAT2 [PMID 2365818, 3718468, 9621512]; AGPAT3 [PMID 2365818, 3718468, 9621512]; AGPAT4 [PMID 2365818, 3718468, 9621512]; AGPAT5 [PMID 2365818, 3718468, 9621512]; ALAS1 [PMID 1429740, 1939222, 2095458, 2188967, 2263504, 2365818 and 8 more]; ALAS2 [PMID 1429740, 1939222, 2095458, 2188967, 2263504, 2365818 and 8 more]; AWAT1 [PMID 2365818, 3718468, 9621512]; AWAT2 [PMID 2365818, 3718468, 9621512]; BAAT [PMID 2365818, 3718468, 9621512]; CERS1 [PMID 2365818, 3718468, 9621512, 9872981]; CERS2 [PMID 2365818, 3718468, 9621512, 18165233, 20110363]; CERS3 [PMID 2365818, 3718468, 9621512, 22038835]; CERS4 [PMID 2365818, 3718468, 9621512, 12912983]; CERS5 [PMID 2365818, 3718468, 9621512, 16100120].
DBT catalyses a step that follows the step catalysed by CERS6 [PMID 2365818, 3718468, 9621512, 15823095, 25295788]; CHAT [PMID 2365818, 3718468, 9621512]; CLYBL [PMID 2365818, 3718468, 9621512, 24334609]; COASY [PMID 2365818, 3718468, 9621512, 11923312]; CPT1A [PMID 2365818, 3718468, 9621512, 29425493]; CPT1B [PMID 2365818, 3718468, 9344464, 9621512]; CPT1C [PMID 2365818, 3718468, 9621512]; CPT2 [PMID 1429740, 1528846, 2365818, 2914958, 3718468, 9621512]; CRAT [PMID 1429740, 2365818, 2914958, 3718468, 3759988, 9621512 and 2 more]; CROT [PMID 2365818, 3718468, 9621512, 10486279]; DGAT1 [PMID 2365818, 3718468, 9621512]; DGAT2 [PMID 2365818, 3718468, 9621512]; DLAT [PMID 2198287, 2365818, 3718468, 9621512]; ELOVL1 [PMID 2365818, 3718468, 9621512, 23689133]; ELOVL2 [PMID 2365818, 3718468, 9621512, 12371743]; ELOVL4 [PMID 2365818, 3718468, 9621512, 18329855]; ELOVL5 [PMID 2365818, 3718468, 9621512, 10970790]; ELOVL6 [PMID 2365818, 3718468, 9621512, 11567032]; ELOVL7 [PMID 2365818, 3718468, 9621512, 21959040]; FAR1 [PMID 2365818, 3718468, 9621512, 15220348]; FAR2 [PMID 2365818, 3718468, 9621512]; FASN [PMID 2365818, 3718468, 7567999, 9621512]; GCAT [PMID 1429740, 2263504, 2365818, 2914958, 3718468, 9621512 and 1 more]; GLYAT [PMID 657530, 931988, 1429740, 2188967, 2365818, 2914958 and 12 more]; GLYATL1 [PMID 931988, 2188967, 2365818, 3705620, 3718468, 7802672 and 5 more].
DBT catalyses a step that follows the step catalysed by GLYATL2 [PMID 931988, 2188967, 2365818, 3705620, 3718468, 7802672 and 5 more]; GNPAT [PMID 2365818, 3718468, 9536089, 9621512]; GNPNAT1 [PMID 2365818, 3718468, 9621512]; GPAM [PMID 2365818, 3718468, 9621512]; GPAT2 [PMID 2365818, 3718468, 9621512]; GPAT3 [PMID 2365818, 3718468, 9621512]; GPAT4 [PMID 2365818, 3718468, 9621512]; HGSNAT [PMID 2365818, 3718468, 9621512]; HMGCR [PMID 2365818, 3718468, 9621512, 10698924]; HMGCS1 [PMID 2365818, 3718468, 7913309, 9621512]; HMGCS2 [PMID 1429740, 2188967, 2365818, 2914958, 3718468, 7893153 and 6 more]; KAT2A [PMID 2365818, 3718468, 9621512, 29211711]; LCLAT1 [PMID 2365818, 3718468, 9621512]; LPCAT1 [PMID 2365818, 3718468, 9621512]; LPCAT2 [PMID 2365818, 3718468, 9621512]; LPCAT3 [PMID 2365818, 3718468, 9621512]; LPCAT4 [PMID 2365818, 3718468, 9621512]; LRAT [PMID 2365818, 3718468, 9621512]; MBOAT1 [PMID 2365818, 3718468, 9621512]; MBOAT2 [PMID 2365818, 3718468, 9621512]; MBOAT7 [PMID 2365818, 3718468, 9621512]; MOGAT1 [PMID 2365818, 3718468, 9621512]; MOGAT2 [PMID 2365818, 3718468, 9621512]; MOGAT3 [PMID 2365818, 3718468, 9621512]; NAA20 [PMID 2365818, 3718468, 9621512, 18570629].
DBT catalyses a step that follows the step catalysed by NAA25 [PMID 2365818, 3718468, 9621512, 18570629]; NAGS [PMID 1429740, 2188967, 2365818, 2914958, 3718468, 7126172 and 9 more]; NAT1 [PMID 2365818, 3718468, 9621512]; NAT2 [PMID 2365818, 3718468, 9621512]; NAT8 [PMID 2365818, 3718468, 9621512]; NMT1 [PMID 2365818, 3718468, 9621512]; NMT2 [PMID 2365818, 3718468, 9621512]; SAT1 [PMID 2365818, 3718468, 7873553, 9621512]; SAT2 [PMID 2365818, 3718468, 9621512]; SOAT1 [PMID 2365818, 3718468, 9020103, 9621512, 9857049]; SOAT2 [PMID 2365818, 3718468, 9621512, 9756920]; SPTLC1 [PMID 2365818, 3718468, 9363775, 9621512]; SPTLC2 [PMID 2365818, 3718468, 9363775, 9621512]; SPTLC3 [PMID 2365818, 3718468, 9363775, 9621512]; SPTSSA [PMID 2365818, 3718468, 9363775, 9621512].
DBT catalyses a step that precedes the step catalysed by CLYBL [PMID 3718468, 24334609].